PTK2 (protein tyrosine kinase 2)
Gallus gallus, PhosphoSitePlus kinase-substrate dataset

Notation: residue and position, then seven residues on each side, with modifiable residues in lower case

Substrates (3):
- GIT2 (GIT ArfGAP 2): Y286 EELAMYVyDEVDRRE in GIT_SHD (in vivo); Y392 QDNDQPDyDSVASDE (in vivo); Y592 SSVPESDyDNTTASL (in vivo)
- PTK2 (protein tyrosine kinase 2): Y397 sVsETDDyAEIIDEE (in vivo and in vitro)
- PXN (paxillin): Y118 AsEEEHVysFPNKQK in Paxillin (in vitro, human kinase)
